Organism: Cupriavidus necator (strain ATCC 17699 / DSM 428 / KCTC 22496 / NCIMB 10442 / H16 / Stanier 337) (Ralstonia eutropha)

Sub-pathway: 7,8-dihydroneopterin triphosphate from GTP
Step 1 of 1: GTP cyclohydrolase FolE2, gene folE2 (H16_A2731), UniProt Q0K861, EC 3.5.4.16
  GTP + H2O = 7,8-dihydroneopterin 3'-triphosphate + formate + H(+) [RHEA:17473]
  Evidence for the pathway: by sequence model

Pathway: 7,8-dihydroneopterin triphosphate biosynthesis (cofactor biosynthesis) in Cupriavidus necator (strain ATCC 17699 / DSM 428 / KCTC 22496 / NCIMB 10442 / H16 / Stanier 337) (Ralstonia eutropha).
